A compound

## Properties
- Formula: NH4SO3NH2
- Exact mass: 114.0099
- Mol weight: 114.13

## Classification
- Pesticides > Pesticides > Herbicides > Inorganic herbicides

This compound is Ammonium sulfamate.
KEGG compound C18773

## Cross-references
- CAS: 7773-06-0
- PubChem: 124489447
- ChEBI: 81950
